Reaction class: N2a-N2b:*-C2c:O3a-O1b
KEGG reaction class RC02757 (atom-type changes at the reaction centre, the different atoms and the matched atoms)

Substrate-product pairs:
Nitric oxide / N(omega)-Hydroxyarginine

Reactions:
NADPH + 2 N(omega)-Hydroxyarginine + 2 Oxygen + H+ <=> NADP+ + 2 Nitric oxide + 2 L-Citrulline + 2 H2O (R00111)
2 N(omega)-Hydroxyarginine + NADH + H+ + 2 Oxygen <=> 2 L-Citrulline + 2 Nitric oxide + NAD+ + 2 H2O (R10108)

Pathways:
Arginine and proline metabolism (rn00330)
Metabolic pathways (rn01100)

Orthologs:
nitric-oxide synthase, brain [EC:1.14.13.39] (K13240)
nitric-oxide synthase, inducible [EC:1.14.13.39] (K13241)
nitric-oxide synthase, endothelial [EC:1.14.13.39] (K13242)
nitric-oxide synthase, plant [EC:1.14.13.39] (K13427)
